Pathway figure: Hemorrhage Exacerbates Radiation Effects on Survival, Leukocytopenia, Thrombopenia, Erythropenia, Bone Marrow Cell Depletion and Hematopoiesis, and Inflammation-Associated microRNAs Expression in Kidney
Paper: Hemorrhage Exacerbates Radiation Effects on Survival, Leukocytopenia, Thrombopenia, Erythropenia, Bone Marrow Cell Depletion and Hematopoiesis, and Inflammation-Associated microRNAs Expression in Kidney. Juliann G. Kiang, et al. PLoS One. 2015;10(9):e0139271. PMC4589285, F11
Text mining of the figure suggests these Homo sapiens genes: TLR4, HRAS, MAP4K4, TGFBR1, FADD, BMPR2, EGFR, JUN, TP53, MMP13, JAK2

Caption: Ingenuity Pathway Analysis filtered experimentally validated and direct gene targets of (A) NF-κB, (B) HIF-1, and (C) EPO signaling.
